PLEKHG4B (Homo sapiens): relations recorded in Comparative Toxicogenomics Database
Gene-to-gene relations here were derived automatically, often by joining two papers through a shared chemical. They need not mean that one gene acts on the other.

PLEKHG4B has its expression controlled by NOG [PMID 27188386].
PLEKHG4B is affected by 2-palmitoylglycerol [PMID 37199045]; Aflatoxin B2 alpha [PMID 30157460]; N(alpha)-methyl-L-tryptophan [PMID 31054353]; aflatoxin [PMID 34561900]; aflatoxin B1 [PMID 27153756, 30157460]; aldehyde [PMID 25014914]; all-trans-retinoic acid [PMID 23724009]; amosite asbestos [PMID 29626692]; aristolochic acid A [PMID 33212167]; benzo[a]pyrene [PMID 27901495, 30157460]; benzo[e]pyrene [PMID 30157460]; bisphenol A [PMID 31601247]; bisphenol F [PMID 31601247]; cadmium atom [PMID 35301059]; crocidolite asbestos [PMID 29626692]; dorsomorphin [PMID 27188386]; fulvestrant [PMID 31601247]; methapyrilene [PMID 30157460]; methylmercury chloride [PMID 28001369]; perfluorooctanoic acid [PMID 36326898]; sunitinib [PMID 31533062]; trichostatin A [PMID 26272509, 27188386]; valproic acid [PMID 23179753, 25979313, 27188386, 28001369, 29154799].